MIR3187 (Homo sapiens): relations recorded in Comparative Toxicogenomics Database

MIR3187 is affected by chromium(6+) [PMID 35101437]; triclosan [PMID 30510588].